Pathway figure: STING promotes NLRP3 localization in ER and facilitates NLRP3 deubiquitination to activate the inflammasome upon HSV-1 infection
Paper: STING promotes NLRP3 localization in ER and facilitates NLRP3 deubiquitination to activate the inflammasome upon HSV-1 infection. Wenbiao Wang, et al. PLoS Pathog. 2020 Mar;16(3):e1008335. PMC7080238, F9
Possible Homo sapiens genes, matched automatically to the figure's text: CGAS, NLRP3, CASP1, IL1B

Caption: Left: In the mock infection, all these proteins are in the cytoplasm. NLRP3 contains an N-terminal pyrin domain (PYD), a NACHT-associated domain (NAD) and 7 C-terminal leucine rich repeats (LRR). ASC (the apoptosis-associated speck-like protein with CARD domain) has two domains (PYD and CARD). The effecter protein pro-Casp-1 has the three domains (CARD, p20 and p10). It has been demonstrated that the NLR protein NLRP3, together with the adaptor protein, apoptosis-associated speck-like protein with CARD domain (ASC), promotes the cleavage of the pro-Casp-1 to generate active subunits p20 and p10, which regulate the maturation of IL-1β.STING comprises 5 putative transmembrane (TM) regions, predominantly resides in the endoplasmic reticulum (ER) and regulates innate immune signaling processes. Right: After the infection by HSV-1, everything has changed. Herpes simplex virus type 1 (HSV-1) belongs to the family of Herpesviridae, which causes various mild clinical symptoms. HSV-1 genomic DNA then induce the cGAS-cGAMP-STING pathway for the IFN-I production. Upon binding of cytoplasmic viral DNA, GAS (cyclic GMP-AMP synthase) catalyzed the formation of the second messenger cGAMP, which is an endogenous second messenger by binding to STING and inducing STING’s dimerization. After that, HSV-1 infection also induced NLRP3 translocation to Endoplasmic Reticulum (ER) by STING through the interaction between STING and NLRP3. Then STING promotes the deubiquitination of NLRP3 in K48-linked and K63-linked polyubiquitin chains and initiates the activation of NLRP3 inflammasome, promotes the cleavage of the pro-Casp-1 to generate active subunits p20 and p10, which regulate the maturation of IL-1β, and IL-1β then secreted outside the cells.
